OptFlux repository model iJW145: Arginine and proline metabolism
Organism: Mycoplasmoides pneumoniae M129
2 reactions and 4 genes.
The model file names no subsystems; reactions are grouped by the subsystem or pathway that their identifiers have in BiGG, VMH, KEGG or MetaCyc, so a group may be only a fragment of its pathway.

1. Carbamoyl-phosphate:L-ornithine carbamoyltransferase (RR03649)
   Carbamoyl phosphate + L-Ornithine ⇌ Orthophosphate + H+ + L-Citrulline  (cytosol)
   Genes: MPN306

2. L-Arginine iminohydrolase (IR00296)
   L-Arginine + H2O → H+ + L-Citrulline + NH3  (cytosol)
   Genes: (MPN304 and MPN305) or MPN560

Genes: MPN306, MPN304, MPN305, MPN560